Ortholog: MSHA pilin protein MshD
KEGG ortholog K10927
Symbol: mshD

Pathways
- Biofilm formation - Vibrio cholerae (map05111)

Functional classification
- KEGG Orthology (KO) > Brite Hierarchies > Protein families: signaling and cellular processes > Secretion system
- Secretion system > Type II secretion system > MSHA pilus biogenesis protein

Cross-references
- COG: COG2165
